Organism: Homo sapiens
Source: scConnect, family

Members (2):
PI4KA, PI4KB

Category: 1-phosphatidylinositol 4-kinase family